EPS15L1: pathway-derived functional interactions
Reactome functional interaction network. Organism: Homo sapiens.

EPS15L1 acts on [catalysis, shared input] RPS27A, UBA52, UBB, UBC.
EPS15L1 is acted on by [catalysis] PTPN3.
EPS15L1 is functionally linked, without direction, to [same complex, shared input] AAK1, ACTR2, ACTR3, AMPH, AP2A1, AP2A2, AP2B1, AP2M1, AP2S1, AREG, ARPC1A, ARPC2, ARPC3, ARPC4, ARPC5, BIN1, BTC, CBL, CLTA, CLTB, CLTC, CLTCL1, CTTN, DNAJC6, DNM2, EGF, EGFR, EPGN, EPN1, EPN2, EPS15, EREG, FCHO1, FCHO2, FNBP1, FNBP1L, GAK, GAPVD1, GRB2, HBEGF, HGS, HIP1, HIP1R, HSPA8, ITSN1, NECAP1, OCRL, PACSIN2, PIK3C2A, RAB5A, REPS1, SGIP1, SH3GL2, SH3KBP1, SNX9, SPRY1, SPRY2, STAM, STAM2, SYNJ1, SYNJ2, TGFA, TRIP10, WASL.